LIPA: innate immunity interactions
Curated in InnateDB. Organism: Homo sapiens.

LIPA interacts with ELAVL1 (physical association; LIPA rna). anti bait coimmunoprecipitation, epithelial cell, cervical cancer cell line, PMID 19322201